MNXR158407: HMR 1317

Reaction: NADH (MNXM10) + H(+) (MNXM1) + 11-dehydrothromboxane B2 (MNXM741656) = thromboxane B2 (MNXM1104004) + NAD(+) (MNXM8)
Mass and charge balanced.

The same reaction in each source database:
- BiGG HMR_1317 (HMR 1317): Nicotinamide adenine dinucleotide + Thromboxane-b2 = H+ + Nicotinamide adenine dinucleotide - reduced + 11-dehydrothromboxane B2
- BiGG RE3477C1 (NAD Dependent 11-Hydroxythromboxane B2 Dehydrogenase): H+ + Nicotinamide adenine dinucleotide - reduced + 11-dehydrothromboxane B2 = Nicotinamide adenine dinucleotide + Thromboxane B2 cytosol
